5-hydroxy-3,4,4-trimethyl-delta2-pimelyl-CoA-delta-lactone (cpd25375) in ModelSEED biochemistry

formula C31H44N7O19P3S, charge -4, mass 947.0; SMILES CC1=CC(=O)O[C@H](CC(=O)SCCNC(=O)CCNC(=O)[C@H](O)C(C)(C)COP(=O)([O-])OP(=O)([O-])OC[C@H]2O[C@@H](n3cnc4c(N)ncnc43)[C@H](O)[C@@H]2OP(=O)([O-])[O-])C1(C)C; InChIKey QVDBPCIECHFDHZ-GBKDGTAPSA-J

Synonyms: 5-hydroxy-3,4,4-trimethyl-delta2-pimeloyl-CoA-delta-lactone; [(2R)-3,3,4-trimethyl-6-oxo-3,6-dihydro-1H-pyran-2-yl]acetyl-CoA

MetaCyc CPD-868; ChEBI 64785

Formed in:
- NADPH + O2 + H+ + 2-Oxo-delta3-4,5,5-trimethylcyclopentenylacetyl-CoA => H2O + NADP + 5-hydroxy-3,4,4-trimethyl-delta2-pimelyl-CoA-delta-lactone (rxn20742, EC 1.14.13.-, 1.14.13.160)
- H+ + delta2,5-3,4,4-trimethylpimelyl-CoA => 5-hydroxy-3,4,4-trimethyl-delta2-pimelyl-CoA-delta-lactone (rxn20743)